Cytosol;Vesicles
Organism: Homo sapiens
Source: HPA subcellular, additional location

Members (81):
AAK1, ABI2, ALDOC, ANKRD26, ANXA11, AP1B1, ARAP1, ARMC8, ATXN7L2, BAG6, BLTP3B, BRD3OS, CD300A, CDX2, CEMIP2, CITED2, DAAM2, DIDO1, DLX1, DNAH7, EFTUD2, ELMOD1, FAM161B, FCHO2, GALNT18, GSK3B, HES4, HSPB9, ICAM1, IFITM5, INTU, KAT5, KBTBD4, KCNC1, KCNJ15, KCTD14, KDELR1, KIDINS220, MROH8, MYCBP2, MYLK3, MYPN, NAXE, NELFCD, NIPBL, NRAP, OVOL3, PCDHGA10, PCDHGA6, PCDHGB4
PEMT, PIEZO2, PPOX, PRKAR2A, PRR22, PTK7, REPS1, RFX3, RNF26, RP9, RTCB, SPATA4, SSNA1, STK39, SYCE1, TASL, TESMIN, TET3, TGFB1I1, TMEM123, TP53, TRIM8, TSPAN15, TSPO, VWCE, WDR81, XPO1, ZNF213, ZNF232, ZNF540, ZNF614